Organism: Schizosaccharomyces pombe 972h-
Assembly: Heteroheptamer

Components:
pst2 (Paired amphipathic helix protein pst2, UniProt O13919), 1 copy
alp13 (Chromatin modification-related protein eaf3, UniProt O13953), 2 copies
prw1 (RbAp48-related WD40 repeat-containing protein prw1, UniProt O14021), 1 copy
clr6 (Histone deacetylase clr6, UniProt O59702), 1 copy
SPAC2F7.07c (Uncharacterized protein C2F7.07c, UniProt Q09698), 1 copy
SPAC16C9.05 (Uncharacterized protein C16C9.05, UniProt Q09819), 1 copy

EC: 3.5.1.98
Rhea reactions: RHEA:58196
PDB structures: 8I02
EMDB maps: EMD-35092
Evidence: physical interaction evidence used in manual assertion (ECO:0000353); intact:EBI-15632942
References: PMID 37076472, PMID 17450151

Complex: RPD3S histone deacetylase complex
Complex Portal accession: CPX-9124
Also called: SIN3S complex

Histone deacetylase which functions by deacetylating chromatin, thereby limiting accessibility of the transcriptional machinery to the underlying DNA. May recognize the H3K36me3 marker and function in the suppression of antisense transcription and protection from genotoxic agents

Gene Ontology: Rpd3S complex (GO:0032221); histone deacetylase activity (GO:0004407); negative regulation of transcription by RNA polymerase II (GO:0000122)